One subsystem of Genome-scale metabolic model of Staphylococcus epidermidis ATCC 12228 (BioModels MODEL2012220002), a genome-scale metabolic model of Staphylococcus epidermidis ATCC 12228: 14 reactions and 6 genes.

reaction | equation | compartment | EC | gene rule | PMID
Deoxyuridine phosphorylase | Deoxyuridine + Phosphate <-> 2-Deoxy-D-ribose 1-phosphate + Uracil | cytosol | 2.4.2.1, 2.4.2.2, 2.4.2.3, 2.4.2.4 | NP_765290.1 or NP_765292.1 | -
Purine-nucleoside phosphorylase (Deoxyadenosine) | Deoxyadenosine + Phosphate <-> 2-Deoxy-D-ribose 1-phosphate + Adenine | cytosol | 2.4.2.1 | NP_765292.1 | -
Purine-nucleoside phosphorylase (Adenosine) | Adenosine + Phosphate <-> Adenine + Alpha-D-Ribose 1-phosphate | cytosol | 2.4.2.1 | NP_765292.1 | -
Nucleotide phosphatase | H+ + Nicotinate + Alpha-D-Ribose 1-phosphate -> Nicotinate D-ribonucleoside + Phosphate | cytosol | 2.4.2.1 | NP_765292.1 | -
NAD kinase | ATP + Nicotinamide adenine dinucleotide -> ADP + H+ + Nicotinamide adenine dinucleotide phosphate | cytosol | 2.7.1.23 | NP_764251.1 | -
NAPRTase (rev) | H+ + Nicotinate + 5-Phospho-alpha-D-ribose 1-diphosphate -> Nicotinate D-ribonucleotide + Diphosphate | cytosol | 2.4.2.11 | NP_765152.1 | -
Nicotinate-nucleotide adenylyltransferase | ATP + H+ + Nicotinate D-ribonucleotide -> Deamino-NAD+ + Diphosphate | cytosol | 2.7.7.1, 2.7.7.18 | NP_764835.1 | -
NAD synthase (nh3) | ATP + Deamino-NAD+ + Ammonium -> AMP + H+ + Nicotinamide adenine dinucleotide + Diphosphate | cytosol | 6.3.1.5, 6.3.5.1 | NP_765151.1 | -
Nicotinic acid mononucleotide pyrophosphorylase | ATP + H2O + Nicotinate + 5-Phospho-alpha-D-ribose 1-diphosphate -> ADP + Nicotinate D-ribonucleotide + Phosphate + Diphosphate | cytosol | 6.3.4.21 | NP_765152.1 | -
Purine nucleoside phosphorylase  nebularine | Nebularine + Phosphate -> Purine C5H5N4 + Alpha-D-Ribose 1-phosphate | cytosol | 2.4.2.1 | NP_765292.1 | -
Purine-nucleoside phosphorylase (Guanosine) | Guanosine + Phosphate -> Guanine + Alpha-D-Ribose 1-phosphate | cytosol | 2.4.2.15, 2.4.2.1 | NP_765292.1 | -
Purine-nucleoside phosphorylase (Deoxyguanosine) | Deoxyguanosine + Phosphate -> 2-Deoxy-D-ribose 1-phosphate + Guanine | cytosol | 2.4.2.4, 2.4.2.1 | NP_765292.1 | -
Purine-nucleoside phosphorylase (Xanthosine) | Phosphate + Xanthosine -> Alpha-D-Ribose 1-phosphate + Xanthine | cytosol | 2.4.2.1, 2.4.2.- | NP_765292.1 | -
Purine nucleoside phosphorylase | Phosphate + N Ribosylnicotinamide -> H+ + Nicotinamide + Alpha-D-Ribose 1-phosphate | cytosol | 2.4.2.1, 2.4.2.- | NP_765292.1 | -

Genes: NP_765290.1, NP_765292.1, NP_764251.1, NP_765151.1, NP_765152.1, NP_764835.1

Subsystem: sep00760